30-hydroxy-11-oxo-beta-amyrin + reduced [NADPH--hemoprotein reductase] + O2 = glycyrrhetaldehyde + oxidized [NADPH--hemoprotein reductase] + 2 H2O + H(+)
Rhea reaction RHEA:35507

Left side:
- 30-hydroxy-11-oxo-beta-amyrin [30-hydroxy-11-oxo-β-amyrin]: CHEBI:71576; formula C30H48O3, charge 0; SMILES CC1(C)[C@@H](O)CC[C@]2(C)[C@H]3C(=O)C=C4[C@@H]5C[C@@](C)(CO)CC[C@]5(C)CC[C@@]4(C)[C@]3(C)CC[C@@H]12
- reduced [NADPH--hemoprotein reductase]: GENERIC:11964; reactive part FMNH2 (CHEBI:57618)
- O2 [dioxygen]: CHEBI:15379; formula O2, charge 0; SMILES O=O
Right side:
- glycyrrhetaldehyde: CHEBI:71577; formula C30H46O3, charge 0; SMILES CC1(C)[C@@H](O)CC[C@]2(C)[C@H]3C(=O)C=C4[C@@H]5C[C@@](C)(C=O)CC[C@]5(C)CC[C@@]4(C)[C@]3(C)CC[C@@H]12
- oxidized [NADPH--hemoprotein reductase]: GENERIC:11965; reactive part FMN (CHEBI:58210)
- H(+) [hydron]: CHEBI:15378; formula H, charge 1; SMILES [H+]
- 2 x H2O [water]: CHEBI:15377; formula H2O, charge 0; SMILES O
Reaction SMILES (left to right): [H][C@]12C(=O)C=C3[C@]4([H])C[C@@](C)(CO)CC[C@]4(C)CC[C@@]3(C)[C@]1(C)CC[C@@]1([H])C(C)(C)[C@@H](O)CC[C@]21C.CC1=C(C)C=C2C(=C1)NC1=C(NC(=O)NC1=O)N2C[C@H](O)[C@H](O)[C@H](O)COP(=O)([O-])[O-].O=O>>[H][C@]12C(=O)C=C3[C@]4([H])C[C@@](C)(C=O)CC[C@]4(C)CC[C@@]3(C)[C@]1(C)CC[C@@]1([H])C(C)(C)[C@@H](O)CC[C@]21C.CC1=C(C)C=C2C(=C1)/N=C1/C(=O)[N-]C(=O)N=C1N2C[C@H](O)[C@H](O)[C@H](O)COP(=O)([O-])[O-].[H]O[H].[H]O[H].[H+]
Status: approved, chemically balanced.
Cross-references: MetaCyc RXN-13493; KEGG R10314
Comment: RHEA:35507 part of RHEA:35499.

Enzymes curated in Swiss-Prot (1 proteins, 1 organisms):
- Glycyrrhiza uralensis (Chinese licorice) (Glycyrrhiza shiheziensis): CYP72A154, 11-oxo-beta-amyrin 30-oxidase (H1A988; experimental; PMID:22128119)

Literature: PMID:22128119
